C9orf72-SMCR8 complex
Organism: Homo sapiens
Complex Portal accession: CPX-3961
Also called: C9orf72 complex

Potential GDP-GTP exchange factor (GEF) for Rab GTPases and may therefore regulate vesicular trafficking. May act as a negative regulator of autoimmunity, through negative regulation of lysosomal exocytosis. May also function in the autolysosomal pathway through interactions with the autophagy initiation complex (CPX-373).

Properties: May associate with additional autosomal proteins such as ATG101 (Q9BSB4).

Gene Ontology: guanyl-nucleotide exchange factor complex (GO:0032045); cytoplasm (GO:0005737); guanyl-nucleotide exchange factor activity (GO:0005085); regulation of autophagy (GO:0010506); negative regulation of exocytosis (GO:0045920); negative regulation of immune response (GO:0050777)

Components:
SMCR8 (Guanine nucleotide exchange protein SMCR8, UniProt Q8TEV9)
C9orf72 (Guanine nucleotide exchange factor C9orf72, UniProt Q96LT7-1)
WDR41 (WD repeat-containing protein 41, UniProt Q9HAD4)

hu.MAP: huMAP3_14493.1, huMAP3_02084.1
Evidence: physical interaction evidence used in manual assertion (ECO:0000353); intact:EBI-20938806